Smallbone2013 - Yeast metabolic model with modular rate law, merged with Pritchard 2002 (BioModels BIOMD0000000473): Purine metabolism
Organism: Saccharomyces cerevisiae S288C
24 reactions.
The model assigns no subsystems; reactions are grouped by the KEGG pathway of their KEGG reaction, so a group may be only a fragment of its pathway.

- adenosine + ATP <-> ADP + AMP in the cell. adenosine kinase, no gene assigned. KEGG R00185.
- 2 ADP <-> AMP + ATP in the cell. adenylate kinase, no gene assigned. KEGG R00127.
- 5'-adenylyl sulfate + ATP <-> 3'-phospho-5'-adenylyl sulfate + ADP in the cell. adenylyl-sulfate kinase, no gene assigned. KEGG R00509.
- ATP + GDP <-> ADP + GTP in the cell. nucleoside diphosphate kinase, no gene assigned. KEGG R00330.
- L-glutamine + PRPP <-> 5-phosphoribosylamine + diphosphate + L-glutamate in the cell. phosphoribosylpyrophosphate amidotransferase, no gene assigned. KEGG R01072.
- 5-phosphoribosylamine + ATP + L-glycine <-> 5-phospho-ribosyl-glycineamide + ADP + phosphate in the cell. phosphoribosylglycinamidine synthetase, no gene assigned. KEGG R04144.
- 10-formyl-THF + 5-phospho-ribosyl-glycineamide <-> 5'-phosphoribosyl-N-formylglycineamide + THF in the cell. glycinamide ribotide transformylase, no gene assigned. KEGG R04325.
- 5'-phosphoribosyl-N-formylglycineamide + ATP + L-glutamine <-> 5'-phosphoribosyl-N-formylglycineamidine + ADP + L-glutamate + phosphate in the cell. 5'-phosphoribosylformyl glycinamidine synthetase, no gene assigned. KEGG R04463.
- 5'-phosphoribosyl-N-formylglycineamidine + ATP <-> 5'-phosphoribosyl-5-aminoimidazole + ADP + phosphate in the cell. phopshoribosylaminoimidazole synthetase, no gene assigned. KEGG R04208.
- 5'-phosphoribosyl-5-aminoimidazole + CO2 + ATP <-> phosphoribosyl-carboxy-aminoimidazole + ADP + phosphate in the cell. phosphoribosylaminoimidazole-carboxylase, no gene assigned. KEGG R04209.
- ATP + L-aspartate + phosphoribosyl-carboxy-aminoimidazole <-> 5'-phosphoribosyl-4-(N-succinocarboxamide)-5-aminoimidazole + ADP + phosphate in the cell. phosphoribosyl amino imidazolesuccinocarbozamide synthetase, no gene assigned. KEGG R04591.
- 5'-phosphoribosyl-4-(N-succinocarboxamide)-5-aminoimidazole <-> AICAR + fumarate in the cell. adenylosuccinate lyase (AICAR), no gene assigned. KEGG R04559.
- 10-formyl-THF + AICAR <-> phosphoribosyl-formamido-carboxamide + THF in the cell. phosphoribosylaminoimidazolecarboxamide formyltransferase, no gene assigned. KEGG R04560.
- phosphoribosyl-formamido-carboxamide <-> IMP in the cell. inosine monophosphate cyclohydrolase, no gene assigned. KEGG R01127.
- GTP + IMP + L-aspartate <-> adenylo-succinate + GDP + phosphate in the cell. adenylosuccinate synthase, no gene assigned. KEGG R01135.
- adenylo-succinate <-> AMP + fumarate in the cell. adenylosuccinate lyase, no gene assigned. KEGG R01083.
- IMP + NAD <-> NADH + xanthosine-5-phosphate in the cell. IMP dehydrogenase, no gene assigned. KEGG R01130.
- ATP + L-glutamine + xanthosine-5-phosphate <-> AMP + diphosphate + GMP + L-glutamate in the cell. GMP synthase, no gene assigned. KEGG R01231.
- ATP + GMP <-> ADP + GDP in the cell. guanylate kinase, no gene assigned. KEGG R00332.
- ADP + phosphoenolpyruvate <-> ATP + pyruvate in the cell. pyruvate kinase (EC 2.7.1.40), no gene assigned. KEGG R00200.
- ATP + TRX1 <-> dATP + TRX1 disulphide in the cell. ribonucleoside-triphosphate reductase (ATP), no gene assigned. KEGG R02014.
- ADP + TRX1 <-> dADP + TRX1 disulphide in the cell. ribonucleotide reductase, no gene assigned. KEGG R02017.
- GDP + TRX1 <-> dGDP + TRX1 disulphide in the cell. ribonucleotide reductase, no gene assigned. KEGG R02019.
- ADP + dGDP <-> ATP + dGMP in the cell. deoxyguanylate kinase (dGMP:ATP), no gene assigned. KEGG R02090.